EC 3.1.1.94: versiconal hemiacetal acetate esterase

Other names: VHA esterase
Class: Hydrolases (EC 3.-.-.-) > Acting on ester bonds (EC 3.1.-.-) > Carboxylic ester hydrolases (EC 3.1.1.-)
Reaction catalysed:
- (2S,3S)-versiconal hemiacetal acetate + H2O = (2S-3S)-versiconal hemiacetal + acetate + H(+)
- (3S)-versiconol acetate + H2O = (S)-versiconol + acetate + H(+)
Rhea reactions: (2S,3S)-versiconal hemiacetal acetate + H2O = (2S-3S)-versiconal hemiacetal + acetate + H(+) (RHEA:35715); (3S)-versiconol acetate + H2O = (S)-versiconol + acetate + H(+) (RHEA:35719)
Comments:
- Isolated from the mold Aspergillus parasiticus.
- Involved in a metabolic grid that leads to aflatoxin biosynthesis.
Pathways recorded on its proteins:
- Mycotoxin biosynthesis; aflatoxin biosynthesis (1)
- Mycotoxin biosynthesis (1)
- Mycotoxin biosynthesis; sterigmatocystin biosynthesis (1)

Swiss-Prot proteins (3 in 3 organisms):
- Aspergillus nidulans (strain FGSC A4 / ATCC 38163 / CBS 112.46 / NRRL 194 / M139) (Emericella nidulans): stcI (Q00675)
- Aspergillus parasiticus (strain ATCC 56775 / NRRL 5862 / SRRC 143 / SU-1): aflJ (Q6UEG5)
- Dothistroma septosporum (strain NZE10 / CBS 128990) (Red band needle blight fungus) (Mycosphaerella pini): Est1 (M2YJ38)
